Organism: Burkholderia ambifaria (strain MC40-6)

Member: 3-demethoxyubiquinol 3-hydroxylase, gene coq7 (BamMC406_0478), UniProt B1YSR4, EC 1.14.99.60
  a 5-methoxy-2-methyl-3-(all-trans-polyprenyl)benzene-1,4-diol + AH2 + O2 = a 3-demethylubiquinol + A + H2O [RHEA:50908]
  Cofactors: Fe cation
  Location: Cell membrane; Peripheral membrane protein
  Function: Catalyzes the hydroxylation of 2-nonaprenyl-3-methyl-6-methoxy-1,4-benzoquinol during ubiquinone biosynthesis.
  Evidence for the pathway: by sequence model
Member: 4-hydroxybenzoate octaprenyltransferase, gene ubiA (BamMC406_0645), UniProt B1YTH7, EC 2.5.1.39
  all-trans-octaprenyl diphosphate + 4-hydroxybenzoate = 4-hydroxy-3-(all-trans-octaprenyl)benzoate + diphosphate [RHEA:27782]
  Cofactors: Mg(2+)
  Location: Cell inner membrane; Multi-pass membrane protein
  Evidence for the pathway: by sequence model
Member: Ubiquinone/menaquinone biosynthesis C-methyltransferase UbiE, gene ubiE (BamMC406_2650), UniProt B1YWF9, EC 2.1.1.163, 2.1.1.201
  a 2-demethylmenaquinol + S-adenosyl-L-methionine = a menaquinol + S-adenosyl-L-homocysteine + H(+) [RHEA:42640]
  a 2-methoxy-6-(all-trans-polyprenyl)benzene-1,4-diol + S-adenosyl-L-methionine = a 5-methoxy-2-methyl-3-(all-trans-polyprenyl)benzene-1,4-diol + S-adenosyl-L-homocysteine + H(+) [RHEA:28286]
  Evidence for the pathway: by sequence model
Member: Ubiquinone biosynthesis O-methyltransferase, gene ubiG (BamMC406_0918), UniProt B1YV26, EC 2.1.1.222, 2.1.1.64
  a 3-demethylubiquinol + S-adenosyl-L-methionine = a ubiquinol + S-adenosyl-L-homocysteine + H(+) [RHEA:44380]
  a 3-(all-trans-polyprenyl)benzene-1,2-diol + S-adenosyl-L-methionine = a 2-methoxy-6-(all-trans-polyprenyl)phenol + S-adenosyl-L-homocysteine + H(+) [RHEA:31411]
  Function: O-methyltransferase that catalyzes the 2 O-methylation steps in the ubiquinone biosynthetic pathway.
  Evidence for the pathway: by sequence model

Pathway: ubiquinone biosynthesis (cofactor biosynthesis) in Burkholderia ambifaria (strain MC40-6).
